LINC02302 (Homo sapiens): relations recorded in Comparative Toxicogenomics Database

LINC02302 is affected by sodium arsenite [PMID 29301061].